Cell wall biogenesis in Bacillus cereus (strain ZK / E33L)

Class: Cell wall biogenesis

Member: Polyisoprenyl-teichoic acid--peptidoglycan teichoic acid transferase TagU, gene tagU (BCE33L4961), UniProt Q630Y6, EC 2.7.8.-
  Location: Cell membrane; Single-pass type II membrane protein
  Function: May catalyze the final step in cell wall teichoic acid biosynthesis, the transfer of the anionic cell wall polymers (APs) from their lipid-linked precursor to the cell wall peptidoglycan (PG).
  Evidence for the pathway: by sequence model
